Pathway: N-acetylneuraminate degradation
Organism: Mus musculus (Mouse)

Class: Amino-sugar metabolism

Member: N-acetylglucosamine-6-phosphate deacetylase, gene Amdhd2, UniProt Q8JZV7, EC 3.5.1.25
  N-acetyl-D-glucosamine 6-phosphate + H2O = D-glucosamine 6-phosphate + acetate [RHEA:22936]
  Cofactors: a divalent metal cation
  Evidence for the pathway: experimental (PMID:22692205)
Member: N-acetyl-D-glucosamine kinase, gene Nagk, UniProt Q9QZ08, EC 2.7.1.59, 2.7.1.-, 2.7.1.60
  N-acetyl-D-glucosamine + ATP => N-acetyl-D-glucosamine 6-phosphate + ADP + H(+) [RHEA:17417] PMID:10824116
  aldehydo-N-acetyl-D-mannosamine + ATP => aldehydo-N-acetyl-D-mannosamine 6-phosphate + ADP + H(+) [RHEA:25253] PMID:10824116
  N-acetyl-D-muramoyl-L-alanyl-D-isoglutamine + ATP => 6-O-phospho-N-acetyl-D-muramoyl-L-alanyl-D-isoglutamine + ADP + H(+) [RHEA:75935]
  Evidence for the pathway: experimental (PMID:10824116, PMID:22692205)
Member: N-acetylneuraminate lyase, gene Npl, UniProt Q9DCJ9, EC 4.1.3.3
  aceneuramate = aldehydo-N-acetyl-D-mannosamine + pyruvate [RHEA:23296] PMID:22692205
  Location: Cytoplasm
  Evidence for the pathway: experimental (PMID:22692205)
Member: N-acylglucosamine 2-epimerase, gene Renbp, UniProt P82343, EC 5.1.3.8
  an N-acyl-D-glucosamine <=> an N-acyl-D-mannosamine [RHEA:19033] PMID:22692205
  Function: Catalyzes the interconversion of N-acetylglucosamine to N-acetylmannosamine (PubMed:22692205). Involved in the N-glycolylneuraminic acid (Neu5Gc) degradation pathway (PubMed:22692205).
  Evidence for the pathway: experimental (PMID:22692205)
